D-GlcA-beta-(1->2)-D-Man-alpha-(1->3)-D-Glc-beta-(1->4)-D-Glc-alpha-1-diphospho-ditrans,octacis-undecaprenol (cpd21096) in ModelSEED biochemistry

formula C79H127O28P2, charge -3, mass 1588.0; SMILES CC(C)=CCC/C(C)=C/CC/C(C)=C/CC/C(C)=C\CC/C(C)=C\CC/C(C)=C\CC/C(C)=C\CC/C(C)=C\CC/C(C)=C\CC/C(C)=C\CC/C(C)=C\COP(=O)([O-])OP(=O)([O-])O[C@H]1O[C@H](CO)[C@@H](O[C@@H]2O[C@H](CO)[C@@H](O)[C@H](O[C@H]3O[C@H](CO)[C@@H](O)[C@H](O)[C@@H]3O[C@@H]3O[C@H](C(=O)[O-])[C@@H](O)[C@H](O)[C@H]3O)[C@H]2O)[C@H](O)[C@H]1O; InChIKey BZESDHPZHQIIGZ-LNZPCPEVSA-K

Synonyms: beta-D-GlcA-(1->2)-alpha-D-Man-(1->3)-beta-D-Glc-(1->4)-alpha-D-Glc-di-trans,octa-cis-undecaprenyl diphosphate

KEGG C19854; ChEBI 61227

Formed in:
- UDPglucuronate + D-Man-alpha-(1->3)-D-Glc-beta-(1->4)-D-Glc-alpha-1-diphospho-ditrans,octacis-undecaprenol <=> UDP + H+ + D-GlcA-beta-(1->2)-D-Man-alpha-(1->3)-D-Glc-beta-(1->4)-D-Glc-alpha-1-diphospho-ditrans,octacis-undecaprenol (rxn16580, EC 2.4.1.264)
Consumed in:
- GDP-mannose + D-GlcA-beta-(1->2)-D-Man-alpha-(1->3)-D-Glc-beta-(1->4)-D-Glc-alpha-1-diphospho-ditrans,octacis-undecaprenol <=> GDP + H+ + D-Man-beta-(1->4)-GlcA-beta-(1->2)-D-Man-alpha-(1->3)-D-Glc-beta-(1->4)-D-Glc-alpha-1-diphospho-ditrans,octacis-undecaprenol (rxn16582, EC 2.4.1.251)